The HH signalling pathway
Reproducibility of academic preclinical translational research: lessons from the development of Hedgehog pathway inhibitors to treat cancer. Tom Curran. Open Biol. 2018 Aug;8(8):180098. PMC6119869, Figure 2

The HH signalling pathway. HH ligands bind to the membrane-associated protein PTCH1 and inhibit its function. PTCH1 inhibits SMO by preventing it from translocating to the primary cilium. SMO inhibits SUFU which, in turn, inhibits the activation and translocation of GLI1 and GLI2 to the nucleus. SUFU also activates GLI3, which is processed by proteolytic cleavage to become a transcriptional repressor. GLI1 and GLI2 activate transcription of several target genes, including themselves and PTCH1. The loss of PTCH leads to constitutive activation of the pathway. Small molecule inhibitors bind and inhibit SMO.

Text mining of the figure suggests these Homo sapiens genes: SMO, PTCH1, SUFU
